Type: synthetic organic

Targets:
- A1 receptor [Adora1] (antagonist, selective; pKi 6.0; rat; PMID 10669571)
- A1 receptor [ADORA1] (antagonist, selective; pKi 5.6; human; PMID 10669571)
- A2A receptor [Adora2a] (antagonist, selective; pKi 8.1; rat; PMID 10669571, 10838015)
- A2A receptor [ADORA2A] (antagonist, selective; pKi 7.8-8.3; human; PMID 10669571)
- A2B receptor [ADORA2B] (antagonist, selective; pKi 5.0-5.5; human; PMID 10669571, 15696333)
- A3 receptor [ADORA3] (antagonist, selective; pKi 5.0; human; PMID 10669571)

Ligand: MSX-2